Organism: Proteus mirabilis (strain HI4320)

Sub-pathway: N-acetyl-alpha-D-glucosamine 1-phosphate from alpha-D-glucosamine 6-phosphate (route II)
Step 2 of 2: Bifunctional protein GlmU, gene glmU (PMI3066), UniProt B4F0E9, EC 2.7.7.23, 2.3.1.157
  alpha-D-glucosamine 1-phosphate + acetyl-CoA = N-acetyl-alpha-D-glucosamine 1-phosphate + CoA + H(+) [RHEA:13725]
  N-acetyl-alpha-D-glucosamine 1-phosphate + UTP + H(+) = UDP-N-acetyl-alpha-D-glucosamine + diphosphate [RHEA:13509]
  Cofactors: Mg(2+)
  Location: Cytoplasm
  Function: Catalyzes the last two sequential reactions in the de novo biosynthetic pathway for UDP-N-acetylglucosamine (UDP-GlcNAc). The C-terminal domain catalyzes the transfer of acetyl group from acetyl coenzyme A to glucosamine-1-phosphate (GlcN-1-P) to produce N-acetylglucosamine-1-phosphate (GlcNAc-1-P), which is converted into UDP-GlcNAc by the transfer of uridine 5-monophosphate (from uridine 5-triphosphate), a reaction catalyzed by the N-terminal domain.
  Evidence for the pathway: by sequence model

Sub-pathway: UDP-N-acetyl-alpha-D-glucosamine from N-acetyl-alpha-D-glucosamine 1-phosphate
Step 1 of 1: Bifunctional protein GlmU, gene glmU (PMI3066), UniProt B4F0E9, EC 2.7.7.23, 2.3.1.157
  alpha-D-glucosamine 1-phosphate + acetyl-CoA = N-acetyl-alpha-D-glucosamine 1-phosphate + CoA + H(+) [RHEA:13725]
  N-acetyl-alpha-D-glucosamine 1-phosphate + UTP + H(+) = UDP-N-acetyl-alpha-D-glucosamine + diphosphate [RHEA:13509]
  Cofactors: Mg(2+)
  Location: Cytoplasm
  Function: Catalyzes the last two sequential reactions in the de novo biosynthetic pathway for UDP-N-acetylglucosamine (UDP-GlcNAc). The C-terminal domain catalyzes the transfer of acetyl group from acetyl coenzyme A to glucosamine-1-phosphate (GlcN-1-P) to produce N-acetylglucosamine-1-phosphate (GlcNAc-1-P), which is converted into UDP-GlcNAc by the transfer of uridine 5-monophosphate (from uridine 5-triphosphate), a reaction catalyzed by the N-terminal domain.
  Evidence for the pathway: by sequence model

Pathway: UDP-N-acetyl-alpha-D-glucosamine biosynthesis (nucleotide-sugar biosynthesis) in Proteus mirabilis (strain HI4320).
